EC 2.7.4.4, nucleoside-phosphate kinase (SABIO-RK enzyme)
Other names: ATP:nucleoside-phosphate phosphotransferase; NMP-kinase
Class: Transferases > Transferring phosphorous-containing groups > Phosphotransferases with a phosphate group as acceptor

Reactions measured:
- ATP + CMP <-> ADP + CDP
- ATP + dCMP <-> ADP + dCDP
- ATP + dTMP <-> ADP + dTDP
- ATP + UMP <-> ADP + UDP
- ATP + dUMP <-> ADP + dUDP
- ATP + Nucleoside 5'-phosphate <-> ADP + NDP
- ATP + AMP <-> 2 ADP
- ATP + dAMP <-> ADP + dADP